MNXR196121: reaction in the MetaNetX namespace

Reaction: geranoyl-CoA (MNXM1371415) + 4 H(+) (MNXM1) = trans-Geranyl-CoA (MNXM1371416)
Mass and charge balanced.
EC numbers: 5.2.1.-

The same reaction in each source database:
- KEGG R08098: trans-Geranyl-CoA <=> Geranoyl-CoA
